RAD52
Organism: Homo sapiens
Identifier: P43351
Protein name: DNA repair protein RAD52 homolog

Regulation collected from pathway and interaction resources:
- RAD51 (DNA repair protein RAD51 homolog 1) activates RAD52 [BioGRID, DIP, HINT, HPRD, IntAct, Lit-BM-17, MPPI, SPIKE; PMID 10448035, 15766559, 20190268, 9837724, 9826763, 10666456, 12750383, 17118963, 19338310, 28551686, 8550550, 10212258, 17145710]
- ABL1 (Tyrosine-protein kinase ABL1) activates RAD52 [HPRD, HPRD-phos, PhosphoPoint, PhosphoSite, RLIMS-P, Reactome, SIGNOR, SPIKE, Sparser, dbPTM, iPTMnet, phosphoELM; PMID 12379650, 14757045, 21804533, 29590107, 31652722, 32050645, 20841568]
- WRN (Bifunctional 3'-5' exonuclease/ATP-dependent helicase WRN) activates RAD52 [HINT, HPRD, IntAct, Lit-BM-17, SPIKE; PMID 12750383, 17118963, 12919958, 17145710]
- BCR/ABL fusion acts on RAD52 [PhosphoSite, iPTMnet; PMID 12379650, 21804533, 23836560]
- ATM (Serine-protein kinase ATM) acts on RAD52 [SPIKE; PMID 17525332]
- Signalling regulators without a cited paper, each acts on RAD52: A0A173G4P4 [iPTMnet]
- Signalling regulators without a cited paper, each activates RAD52: BLM, RECQL5, RTEL1 [KEGG-MEDICUS]
- Signalling regulators without a cited paper, each inhibits RAD52: OGG1 [Wang]
- hsa-miR-210-3p targets the mRNA of RAD52 [miRTarBase; PMID 19141645, 31468617]
- hsa-miR-373-3p targets the mRNA of RAD52 [miRTarBase; PMID 19141645]
- Small molecules without a cited paper, each acts on RAD52: 4212, 5291 [CancerDrugsDB]
- Phosphorylation at Tyr104 by ABL1 [HPRD, KEA, PhosphoSite, RLIMS-P, Reactome, SIGNOR, Sparser, dbPTM, phosphoELM; PMID 12379650, 14757045, 21804533, 29590107, 31652722, 32050645]
- Binding partners, no direction known: ERCC2 [DIP, HPRD, SPIKE; PMID 12372413]; ERCC3 [DIP, HPRD, SPIKE; PMID 12372413]; RAD52 [BioGRID, DIP, HINT, HPRD, HuRI, IntAct, Lit-BM-17; PMID 10744977, 12370410, 12191481, 10673031, 12750383, 15571718, 27487923, 30428330, 36707939, 38658755, 8550550, 21804533, 32296183, 12659830, 19338310]; RPA1 [DIP, HINT, HPRD; PMID 8702565, 9826763, 12077133, 28551686, 12139939]; RPA2 [BioGRID, DIP, HINT, HPRD, Lit-BM-17; PMID 12139939, 11081631, 8702565, 24126761]; RPA3 [DIP, HINT, IntAct; PMID 8702565, 19338310]; SUMO1 [HINT, HPRD, MPPI; PMID 10666456, 8812453]; UBE2I [DIP, HINT, HPRD, MPPI; PMID 8921390, 10666456]

Intercellular roles and location: intracellular
SIGNOR pathways: Cell cycle: G2/M phase transition